E3 Ligases in Cervical Cancer and Endometrial Cancer
The E3 Ligases in Cervical Cancer and Endometrial Cancer. Fengguang Zhai, et al. Cancers (Basel). 2022 Nov;14(21):5354. PMC9658772, F2

The role of E3 ligases in the p53 pathway, the Nuclear Factor Kappa-B (NF-κB) pathway, the EGFR pathway, the Wnt/β-catenin pathway, the TGF-β/Smad pathway in endometrial carcinoma (EC) and cervical cancer (CC). The p53 signaling pathway: E3 ligases murine double minute 2(MDM2), E6AP, and TRIM65 directly bind to p53 and promote ubiquitination degradation of p53. p53 protein, in turn, induces MDM2 to regulate itself through self-ubiquitination. Furthermore, RBBP6 promotes the phosphorylation of c-Jun NH2-terminal kinase (JNK) to regulate the expression of p53. In CC cells, FHL2 binds to IER3 and MDM2 to form a ternary complex that allows for efficient MDM2-mediated degradation of IER3 by enhancing the association between MDM2 and IER3. NF-κB pathway: E3 ligase TRIM22 directly binds to nucleotide-binding oligomerization domain-containing protein 2 (NOD2). Reducing the phosphorylation of p65 and IκBα reduces NF-κB signal transduction. Epidermal growth factor receptor (EGFR) pathway: makorin RING finger protein 1 (MKRN1) can be phosphorylated by the EGFR/PI3K/AKT pathway to continuously degrade PTEN protein in a K48-dependent manner. Wnt/β-catenin pathway: RNF43 directly interacts with Wnt and promotes its degradation, thereby inhibiting continuous activation of the Wnt/β-catenin pathway. TGF-β/Smad pathway: Activated TGF-β ligand interacts with two transmembrane receptors TβRI and TβRII, to form a tetrameric complex. Constitutively activated TβRII phosphorylates and activates TβRI, which directly phosphorylates downstream transcription factors Smad 2 and Smad 3 through its serine/threonine kinase activity. Activated Smad2 or Smad3 can bind to Smad4, migrate to the nucleus, and bind to different TFs to achieve excessive activator or suppressor activity. SCFSkp2/Cks1 directly interacts with p27 and ubiquitinate it.

Text mining of the figure suggests these Homo sapiens genes: EGFR, MKRN1, PTEN, SMAD4, SMAD2, SMAD3, SKP2, CTNNB1, RNF43, TRIM22, NOD2, RBBP6, FHL1, TRIM65, MDM2, IER3, AN
Text mining of the figure suggests these Mus musculus genes: Egfr, Mkrn1, Pten, Smad4, Smad2, Smad3, Skp2, Ctnnb1, Rnf43, Nod2, ba, Rbbp6, Fhl1, Trim65, Mdm2, Ier3
